Organism: Rattus norvegicus
Source: CORUM 5.0

Subunits:
Cdh2
Ctnnb1
Gria2
Gria3
Grip1
Ppfia3

Complex: Beta-catenin-Cadherin-Grip-liprin-alpha-GluR2/3 complex